Reaction: [(1R)-1-hydroxy-2-(trimethylamino)ethyl]phosphonate + CO2 + succinate = 2-oxoglutarate + [2-(trimethylamino)ethyl]phosphonate + O2
Mass and charge balanced.
Compounds:
- [(1R)-1-hydroxy-2-(trimethylamino)ethyl]phosphonate (MNXM1114799; chebi:149626), C5H14NO4P, charge 0, SMILES C[N+](C)(C)C[C@H](O)P(=O)([O-])O
- CO2 (MNXM13; chebi:16526), CO2, charge 0, SMILES O=C=O
- succinate (MNXM25; chebi:30031), C4H4O4, charge -2, SMILES O=C([O-])CCC(=O)[O-]
- 2-oxoglutarate (MNXM1368744; chebi:16810), C5H4O5, charge -2, SMILES O=C([O-])CCC(=O)C(=O)[O-]
- [2-(trimethylamino)ethyl]phosphonate (MNXM6076; chebi:149625), C5H14NO3P, charge 0, SMILES C[N+](C)(C)CCP(=O)([O-])O
- O2 (MNXM735438; chebi:15379), O2, charge 0, SMILES O=O

The same reaction in each source database:
- MetaCyc: [(2-trimethyl)aminoethyl]phosphonate + dioxygen + 2-oxoglutarate => (1R)-(1-hydroxy-2-trimethylamino)ethylphosphonate + succinate + CO2
- Rhea: [2-(trimethylamino)ethyl]phosphonate + 2-oxoglutarate + O2 = [(1R)-1-hydroxy-2-(trimethylamino)ethyl]phosphonate + succinate + CO2

Names: [2-(trimethylamino)ethyl]phosphonate dioxygenase
EC numbers: 1.14.11.72 ([2-(trimethylamino)ethyl]phosphonate dioxygenase)
Source identifiers: MetaCyc RXN-21275, Rhea 11380
MetaNetX MNXR194040
